Subunit: NAA35
Organism: Homo sapiens

Complexes listed under this subunit:
- NAA30, NAA35 [PDB; PDB:7rb3]
- NatC: NAA30, NAA35, NAA38 [Compleat, ComplexPortal, PDB, SIGNOR, hu.MAP3; PMID 36638802, 14755292, 10504710, 19398576; PDB:7mx2]